Complex: Cytoplasmic exosome complex, DIS3L variant
Organism: Homo sapiens
Complex Portal accession: CPX-592
Assembly: Heterodecamer

3' to 5' exoribonuclease complex that is involved in RNA maturation and degradation which include the removal of unstable and aberrant transcripts and may also regulate the levels of specific transcripts in response to environmental factors. Restricted to processing linear and circular single-stranded RNAs only. RNAs with complex secondary structures, particularly at the 3' end of the molecule, may have to be unwound or pre-processed by co-factors prior to entering the complex. Although some RNAs may be targeted directly to the catalytic subunit, the majority of substrates enter the barrel-like structure of the exosome through a pore at the centre of the cap and are threaded through the central channel in a 3' to 5' orientation. The exoribonuclease activity of the catalytic subunit facilitates the degradation process. A number of different exosome variants exist in the cell that are distinguished by the inclusion of their respective catalytic subunit(s): the main cytoplasmic exosome with DIS3L (this complex) or DIS3L and EXOSC10 (CPX-600), the main nuclear exosome with DIS3 and EXOSC10 (CPX-476), the nucleolar exosome with EXOSC10 (CPX-591) and a rare variant found in both, the nucleus and cytosol, (CPX-593). The cytoplasmic RNA exosome is involved in general mRNA turnover (esp of Polymerase III transcripts) and specifically degrades inherently unstable mRNAs containing AU-rich elements (AREs) within their 3-prime untranslated regions and cytoplasmic rRNAs that have undergone polyadenylation. Degrades mRNAs subject to RNA interference and is involved in the following mRNA decay pathways: mRNAs with premature termination codons (PTCs; the nonsense mediated decay (NMD) pathway), ones lacking termination codons altogether (the non-stop decay (NSD) pathway) and ones where ribosomes stall (the no-go decay (NGD) pathway). Seems to be involved in degradation of histone mRNA.

Properties: The RNA exosome contains a catalytically inactive but evolutionarily conserved core complex of 9 subunits (Exo-9). This barrel-shaped Exo-9 is formed by a hexameric ring of RNase PH domain-containing subunits EXOSC4 (RRP41) - EXOSC9 (RRP45), EXOSC5 (RRP46) - EXOSC8 (RRP43) and EXOSC6 (MTR3) - EXOSC7 (RRP42), and a peripheral cap consisting of S1 domain-containing components EXOSC1 (CSL4), EXOSC2 (RRP4) and EXOSC3 (RRP40) located on the top of the ring structure. Exo-9 has no exoribonuclease activity although an active site created in the binding surface of EXOSC4-EXOSC9 may provide very low phosphorolytic activity. Exo-9 facilitates the binding and presentation of RNA for ribonucleolysis and serves as a scaffold for the association with the catalytic subunit. Full exoribonuclease activity is only achieved when DIS3L binds to the base of Exo-9.

Gene Ontology: cytosol (GO:0005829); 3'-5'-exoribonuclease activity (GO:0000175); RNA processing (GO:0006396); RNA binding (GO:0003723); cytoplasmic exosome (RNase complex) (GO:0000177); RNA catabolic process (GO:0006401)

Components:
magnesium(2+) (CHEBI:18420), 2 copies
EXOSC9 (Exosome complex component RRP45, UniProt Q06265), 1 copy
EXOSC2 (Exosome complex component RRP4, UniProt Q13868), 1 copy
EXOSC7 (Exosome complex component RRP42, UniProt Q15024), 1 copy
EXOSC6 (Exosome complex component MTR3, UniProt Q5RKV6), 1 copy
DIS3L (DIS3-like exonuclease 1, UniProt Q8TF46), 1 copy
EXOSC8 (Exosome complex component RRP43, UniProt Q96B26), 1 copy
EXOSC4 (Exosome complex component RRP41, UniProt Q9NPD3), 1 copy
EXOSC5 (Exosome complex component RRP46, UniProt Q9NQT4), 1 copy
EXOSC3 (Exosome complex component RRP40, UniProt Q9NQT5), 1 copy
EXOSC1 (Exosome complex component CSL4, UniProt Q9Y3B2), 1 copy

Disease: Pontocerebellar hypoplasia type 1 (PCH1) [MONDO:0016396]: a clinically and genetically heterogeneous group of autosomal recessive disorders with a prenatal onset characterized by diffuse muscular atrophy secondary to pontocerebellar hypoplasia and spinal cord anterior horn cell degeneration resulting in early death.; Linked with autoimmune diseases and spinal muscular atrophy.
EC: 3.1.13
Reactome: R-HSA-429971
PDB structures: 2nn6
Evidence: biological system reconstruction evidence based on inference from background scientific knowledge used in manual assertion (ECO:0005547)
References: PMID 20531386, PMID 17174896, PMID 26726035, PMID 23352926, PMID 24525139, PMID 23910895